Pathway: enterobacterial common antigen biosynthesis
Organism: Yersinia pseudotuberculosis serotype IB (strain PB1/+)

Class: Bacterial outer membrane biogenesis

Member: TDP-N-acetylfucosamine:lipid II N-acetylfucosaminyltransferase, gene wecF (YPTS_0189), UniProt B2K058, EC 2.4.1.325
  beta-D-ManNAcA-(1->4)-alpha-D-GlcNAc-di-trans,octa-cis-undecaprenyl diphosphate + dTDP-4-acetamido-4,6-dideoxy-alpha-D-galactose = alpha-D-FucNAc4-(1->4)-beta-D-ManNAcA-(1->4)-D-GlcNAc-undecaprenyl diphosphate + dTDP + H(+) [RHEA:28759]
  Location: Cell inner membrane; Peripheral membrane protein
  Function: Catalyzes the synthesis of Und-PP-GlcNAc-ManNAcA-Fuc4NAc (Lipid III), the third lipid-linked intermediate involved in ECA synthesis.
  Evidence for the pathway: by sequence model
Member: UDP-N-acetyl-D-mannosaminuronic acid transferase, gene wecG (YPTS_0191), UniProt B2K060, EC 2.4.1.180
  UDP-N-acetyl-alpha-D-mannosaminouronate + N-acetyl-alpha-D-glucosaminyl-di-trans,octa-cis-undecaprenyl diphosphate = beta-D-ManNAcA-(1->4)-alpha-D-GlcNAc-di-trans,octa-cis-undecaprenyl diphosphate + UDP + H(+) [RHEA:28366]
  Evidence for the pathway: by sequence model
Member: Probable ECA polymerase, gene wzyE (YPTS_0190), UniProt B2K059
  Location: Cell inner membrane; Multi-pass membrane protein
  Function: Probably involved in the polymerization of enterobacterial common antigen (ECA) trisaccharide repeat units.
  Evidence for the pathway: by sequence model
